docosapentaenoic acid
Sus scrofa, Comparative Toxicogenomics Database, MeSH C026219

Effects on cell and tissue processes:
- [deoxynivalenol affects fatty acid metabolic process] which affects the abundance of docosapentaenoic acid, in Jejunum, Enterocytes, Cell Line (PMID 37257635)
- [deoxynivalenol affects regulation of cellular metabolic process] which results in decreased abundance of docosapentaenoic acid, in Intestinal Mucosa, Cell Line (PMID 35307453)
